Receptor: IGSF9B
Organism: Homo sapiens
Protein name: Protein turtle homolog B

Ligands in cell-cell communication lists:
1. NEGR1 (Neuronal growth regulator 1): listed by Cellinker (via LIANA), NicheNet v2
2. LILRA3 (Leukocyte immunoglobulin-like receptor subfamily A member 3): listed by Cellinker (via LIANA)